Possible Homo sapiens genes, matched automatically to the figure's text: UCA1, SNHG1, HOTAIR, SOX9, NEAT1, LINC00261, DKK1, LINC00467, SFRP2, SOX2, CCAT1, APC, FEZF1-AS1, MEG3, LINC00222, LINC00968, MIR31HG, JPX, CTNNB1, LOC730101, BCYRN1, XIST, SNHG20, SOX4, FOXD2-AS1, MIR4435-2HG
Possible Mus musculus genes, matched automatically to the figure's text: Snhg1, Hotair, Sox9, Neat1, Dkk1, Sfrp2, Sox2, Apc, Meg3, Jpx, Ctnnb1, Xist, Snhg20, Sox4

Caption: The regulatory functions of oncogenic and tumor suppressor long non-coding RNAs (lncRNAs) in the Wnt/β-catenin signaling pathway attributed to the pathogenesis of non-small cell lung cancer (NSCLC).
Paper: Roles of Wnt/β-Catenin Signaling Pathway Regulatory Long Non-Coding RNAs in the Pathogenesis of Non-Small Cell Lung Cancer. Shan Lin, et al. Cancer Manag Res. 2020;12:4181-4191. PMC7280066, F1
Pathway figure: Regulatory functions of oncogenic and tumor suppressor long non-coding RNAs (lncRNAs) in the Wnt/Beta-catenin signaling pathway attributed to the pathogenesis of non-small cell lung cancer (NSCLC)
